SEED subsystem: Ribosome SSU bacterial

The proteins of the small subunit (SSU) of the bacterial ribosomal.

Variant codes:

1 - has valid bacterial subsystem
9 - missing proteins due to partial genome

+0.100 - has S1p
+0.010 - has S21p
+0.001 - has Thx

Every organism has a functional system. There are only a few known variants,
but there are many partial genomes missing genes, so they are not subdivided.

S21p is not present in high-G+C gram positives

Thx is only found in Thermus and plastids.
Thx ref: Choli, T., Franceschi, F., Yonath, A. and Wittmann-Liebold, B. 1993. Isolation and characterization of a new ribosomal protein from the thermophilic eubacteria, Thermus thermophilus, T. aquaticus and T. flavus. Biol. Chem. Hoppe-Seyler 374: 377-383.

S22p is only in E. coli and relatives. It has now (2007-11-21) been renamed "Stationary-phase-induced ribosome-associated protein", and moved to "Ribosome activity modulation"